Curated chemical-gene interactions, Comparative Toxicogenomics Database
Organism: Mus musculus

Interactions in context:
- Acetylcysteine inhibits the reaction [[Mercuric Chloride co-treated with the compound] results in increased degradation of CASP3 protein] (PMID 22909951)
- [Mercuric Chloride co-treated with the compound] results in increased degradation of CASP3 protein (PMID 22909951)
- Acetylcysteine inhibits the reaction [[Mercuric Chloride co-treated with the compound] results in increased degradation of CASP7 protein] (PMID 22909951)
- [Mercuric Chloride co-treated with the compound] results in increased degradation of CASP7 protein (PMID 22909951)
- the compound inhibits the reaction [TNF protein results in increased expression of CCL11 protein] (PMID 23707484)
- the compound inhibits the reaction [TNF protein results in increased expression of CD40 mRNA] (PMID 22717288)
- the compound inhibits the reaction [TNF protein results in increased expression of CD40 protein] (PMID 22717288)
- the compound promotes the reaction [Resveratrol inhibits the reaction [TNF protein results in increased expression of CD40 mRNA]] (PMID 22717288)
- the compound promotes the reaction [Resveratrol inhibits the reaction [TNF protein results in increased expression of CD40 protein]] (PMID 22717288)
- Resveratrol promotes the reaction [the compound inhibits the reaction [TNF protein results in increased expression of CD40 mRNA]] (PMID 22717288)
- Resveratrol promotes the reaction [the compound inhibits the reaction [TNF protein results in increased expression of CD40 protein]] (PMID 22717288)
- the compound inhibits the reaction [[Oxygen deficiency co-treated with Glucose deficiency] results in increased expression of CYBB protein] (PMID 21925195)
- the compound inhibits the reaction [Cocaine results in increased expression of FOS protein] (PMID 31059705)
- the compound inhibits the reaction [Cocaine results in decreased expression of GNRH1 protein] (PMID 31059705)
- GPX1 protein affects the susceptibility to [Cocaine co-treated with the compound] (PMID 31059705)
- the compound promotes the reaction [Cocaine results in increased expression of GPX1 protein] (PMID 31059705)
- the compound inhibits the reaction [lipopolysaccharide, E coli O55-B5 affects the localization of HMGB1 protein] (PMID 25651848)
- the compound inhibits the reaction [lipoteichoic acid results in increased expression of HMOX1 protein] (PMID 23500011)
- the compound inhibits the reaction [[Polysaccharides co-treated with IFNG protein] results in increased expression of TNF protein] (PMID 23831309)
- the compound inhibits the reaction [Fungal Polysaccharides results in increased expression of IL1B mRNA] (PMID 22687552)
- the compound inhibits the reaction [Lipopolysaccharides results in increased expression of IL6 protein] (PMID 29906494)
- the compound inhibits the reaction [Lipopolysaccharides results in increased phosphorylation of MAPK8 protein] (PMID 29906494)
- the compound inhibits the reaction [Lipopolysaccharides results in increased phosphorylation of MAPK9 protein] (PMID 29906494)
- the compound inhibits the reaction [[Oxygen deficiency co-treated with Glucose deficiency] results in increased degradation of NFKBIA protein] (PMID 21925195)
- the compound inhibits the reaction [Lipopolysaccharides results in increased expression of NOS2 mRNA] (PMID 22974838)
- the compound inhibits the reaction [lipoteichoic acid results in increased expression of NOS2 protein] (PMID 23500011)
- the compound inhibits the reaction [[Oxygen deficiency co-treated with Glucose deficiency] results in increased expression of NOS2 protein] (PMID 21925195)
- the compound inhibits the reaction [[Paraquat co-treated with Maneb] results in increased expression of NOS2 mRNA] (PMID 20455021)
- the compound promotes the reaction [Lead results in increased expression of NQO1 mRNA] (PMID 18752316)
- the compound promotes the reaction [Mercury results in increased expression of NQO1 protein] (PMID 18752316)
- Acetylcysteine inhibits the reaction [[Mercuric Chloride co-treated with the compound] results in increased degradation of PARP1 protein] (PMID 22909951)
- [Mercuric Chloride co-treated with the compound] results in increased degradation of PARP1 protein (PMID 22909951)
- the compound inhibits the reaction [Lipopolysaccharides results in increased expression of PTGS2 mRNA] (PMID 22974838)
- the compound inhibits the reaction [lipoteichoic acid results in increased expression of PTGS2 protein] (PMID 23500011)
- the compound inhibits the reaction [[Oxygen deficiency co-treated with Glucose deficiency] affects the localization of RELA protein] (PMID 21925195)
- the compound inhibits the reaction [[Paraquat co-treated with Maneb] results in increased expression of TH protein] (PMID 20455021)
- the compound inhibits the reaction [Lipopolysaccharides results in increased expression of TNF mRNA] (PMID 22974838)
- the compound inhibits the reaction [Lipopolysaccharides results in increased expression of TNF protein] (PMID 29906494)

Effects on cell and tissue processes:
- the compound promotes the reaction [bisphenol A results in increased apoptotic process], in Hippocampus, Cell Line (PMID 18521933)
- the compound inhibits the reaction [Cocaine results in increased lipid catabolic process], in Testis (PMID 31059705)
- the compound inhibits the reaction [Lipopolysaccharides results in increased positive regulation of nitric oxide biosynthetic process], in RAW 264.7 Cells (PMID 29906494)
- the compound inhibits the reaction [[Polysaccharides co-treated with IFNG protein] affects positive regulation of nitric oxide biosynthetic process], in Macrophages, Cell Line (PMID 23831309)
- the compound inhibits the reaction [Lipopolysaccharides results in increased positive regulation of p38MAPK cascade], in RAW 264.7 Cells (PMID 29906494)
- the compound inhibits the reaction [Lipopolysaccharides results in increased positive regulation of reactive oxygen species biosynthetic process], in RAW 264.7 Cells (PMID 29906494)
- the compound inhibits the reaction [[Polysaccharides co-treated with IFNG protein] affects positive regulation of tumor necrosis factor production], in Macrophages, Cell Line (PMID 23831309)
- the compound inhibits the reaction [Cocaine results in increased reactive oxygen species biosynthetic process], in Testis (PMID 31059705)
- the compound inhibits the reaction [Cocaine results in decreased testosterone biosynthetic process], in Serum (PMID 31059705)

Compound: prolinedithiocarbamate (MeSH C066229)
